Curated chemical-gene interactions, Comparative Toxicogenomics Database
Organism: Homo sapiens

Interactions in context:
- [Tolcapone results in decreased activity of COMT protein] which results in decreased abundance of the compound (PMID 11793163)
- SCT protein results in increased abundance of the compound (PMID 16168596)
- Calcitriol promotes the reaction [VDR protein results in increased abundance of the compound] (PMID 27450565)
- VDR protein results in increased abundance of the compound (PMID 27450565)

Compound: Homovanillic Acid (MeSH D006719)
